MNXR130507: hexokinase

Reaction: alpha-D-galactose 6-phosphate + ADP = D-galactose + H(+) + ATP
Mass and charge balanced.
EC numbers: 2.7.1.1 (hexokinase); 2.7.1.15 (ribokinase)

The same reaction in each source database:
- SABIO-RK 11435: ATP + D-Galactose = ADP + D-Galactose 6-phosphate
